Protein complexes predicted from mass spectrometry experiments, hu.MAP 3.0, confidence level 1 of 6 (1 is the highest)
Organism: Homo sapiens

Complex 03960.1: ZNF207, BUB1, BUB3
Complex 03961.1: CDKN3, R3HCC1L
Complex 03962.1: NCBP1, PABPC1L, RBM45, MKRN2, PAIP1, MKRN1
Complex 03963.1: ATP5F1B, ATP5MC3, ATP5F1E
Complex 03964.1: UNC5C, TACSTD2, CYP8B1
Complex 03965.1: ARMCX4, DPAGT1
Complex 03966.1: STAU1, RPLP1, ZNF16, RPS12, RPL3, TUT7, WDR36, CHLSN, C8orf33, SDAD1
Complex 03967.1: GCGR, GIPR, NIPA1
Complex 03968.1: HOXD13, UCP2, IL13RA2, MTNAP1, STOML1
Complex 03969.1: TMEM63C, ERG28
Complex 03970.1: SRSF9, SPEN
Complex 03971.1: KANSL1, MCRS1, PHF20, KAT8, DUS2
Complex 03972.1: ECD, TXNL4A, IK, EAPP, NCDN, AAR2, TSSC4
Complex 03973.1: MDM4, CCNDBP1, FAM193A, CSNK1A1L, PELI1
Complex 03974.1: TOX4, WDR82, PPP1R10
Complex 03975.1: CHRNB3, TYRO3
Complex 03976.1: PTGIR, FZD2
Complex 03977.1: NPHP3, SNX11
Complex 03978.1: SLC30A4, EIF5
Complex 03979.1: SARS2, USP15
Complex 03980.1: IL1R1, IL1RN, SDR16C5
Complex 03981.1: PDE12, PNPLA8
Complex 03982.1: VAV1, KLK7
Complex 03983.1: TOPBP1, DNAJC4
Complex 03984.1: ZNF536, ZEB2, CTBP1
Complex 03985.1: CCDC60, FAM204A
Complex 03986.1: SPRYD7, VWA5B2
Complex 03987.1: SLC2A2, ST3GAL2
Complex 03988.1: UMAD1, CHMP2A, PDCD6IP, CHMP6, CHMP4A, CHMP4B, CHMP2B
Complex 03989.1: SPECC1L, ARHGEF17, PPP1R9A
Complex 03990.1: ZBTB16, C22orf15, PHAF1, BCAS3, WIPI2
Complex 03991.1: RPS6, THAP3
Complex 03992.1: RNF41, ENOPH1
Complex 03993.1: PDCD5, FBXW4, PDCL2, ACTRT1, ACTRT3, PDCL3
Complex 03994.1: ARHGEF35, ARHGEF5
Complex 03995.1: MAPK14, MKNK1, DUSP16, MKNK2
Complex 03996.1: ATP5MGL, CHDH
Complex 03997.1: GPN1, POLR3B
Complex 03998.1: NDUFS5, KLF6
Complex 03999.1: ATP6V0E1, AQP5, ATP6V0A2
